Text mining of the figure suggests these Homo sapiens genes: EIF2AK3, ATF6, XBP1, BAX, TRAF2, DNAJC3, CAT, ATF4, JUN, BID

Caption: Differentially expressed gene enrichment of the top scored pathway maps. The most significant signaling pathway map for Apoptosis and survival-Endoplasmic reticulum stress response pathway was additionally enriched with differentially expressed genes from the Immune response-IL-1 signaling pathway. Enrichment and pathway analyses were conducted using the MetaCore pathway/network analysis (). Experimental data were linked to and visualized on the maps as thermometer-like figures. Upward thermometers have red color and indicate upregulated signals. For additional figure legend go to http://lsresearch.thomsonreuters.com/static/uploads/files/2014-05/MetaCoreQuickReferenceGuide.pdf.
Paper: Transcriptional Profile of HIV-induced Nuclear Translocation of Amyloid β in Brain Endothelial Cells. Ibolya E. András, et al. Arch Med Res. ;45(8):744-752. PMC4324359, F2
Pathway figure: Differentially expressed gene enrichment of the top scored pathway maps
